Caption: Metabolic models of PAOs from the full-scale EBPR plant. Colors indicate the presence of genes in different species (Ca. A. proximus, Ca. A. propinquus, Ca. A. affinis, Ca. A. phosphoritrophus, Ca. A. phosphorivorans, Ca. A. phosphoriphilus, Ca. P. baldrii, Ca. P. hodrii, and Ca. P. hoenirii). Gray color indicates that the gene/pathway is not present in any of the species of a specific genus. For specific genes in the pathways, see Data S4. Continuous arrows indicate that the reaction happens under oxic conditions, and dashed arrows indicate that the reaction happens under anoxic conditions. Metabolic model reconstruction is based on the KofamKOALA and the MicroScope platform. If the gene was annotated only by one annotation software, it is indicated with an asterisk (*) next to the gene name
Paper: Ecophysiology and niche differentiation of three genera of polyphosphate-accumulating bacteria in a full-scale wastewater treatment plant. Z. Kondrotaite, et al. mSystems. 2025 Sep;10(9). PMC12455942, F3
Pathway figure: Metabolic models of PAOs from the full-scale EBPR plant
